S-adenosyl-L-methionine:3',4',5,6-tetrahydroxy-3,7-dimethoxyflavone 6-O-methyltransferase
KEGG reaction R04505

## Equation
S-Adenosyl-L-methionine + Tomentin <=> S-Adenosyl-L-homocysteine + Chrysosplenol D + H+

## Compounds
- S-Adenosyl-L-methionine (C00019, C15H22N6O5S)
- S-Adenosyl-L-homocysteine (C00021, C14H20N6O5S)
- H+ (C00080, H)
- Chrysosplenol D (C04552, C18H16O8)
- Tomentin (C04581, C17H14O8)

## Substrate-product pairs
- S-Adenosyl-L-methionine / S-Adenosyl-L-homocysteine (RC00003)
- Chrysosplenol D / Tomentin (RC00392)

## Enzymes
- methylquercetagetin 6-O-methyltransferase (EC 2.1.1.84)

## Cross-references
- RHEA: 18720
